Pathway figure: Schematic representation of a case of malignant myeloid disease evolving in four stages along one pathway
Paper: Myeloid malignancies: mutations, models and management. Anne Murati, et al. BMC Cancer. 2012;12:304-304. PMC3418560, F5
Automatic matches of the figure's words to Homo sapiens gene names (unchecked): ETV6, RUNX1, ASXL1, JAK2, EZH2, TET2

Caption: Schematic representation of a case of malignant myeloid disease evolving in four stages along one pathway. Clones with different gene mutations (color squares in cells) represent various ratios of the oligoclonal leukemia. The order and nature of the mutations (or genome alterations) is given as an example and may differ from one case to another. However, in contrast to JAK2V617F, which has a mild effect on hematopoietic stem cell (HSC) [], TET2 mutation has the property to initiate the amplification of HSC and to pave the way to secondary mutations []. Mutations in signaling molecules, which have a major impact on the disease phenotype, will vary with the type of chronic stage, for example it could affect JAK2 in case of MPN, RAS in case of MP-CMML and be absent in case of MDS. MF: myelofibrosis, RAEB: refractory anemia with excess of blasts, AML: acute myeloid leukemia.
